Ortholog: Straboviridae internal protein I
KEGG ortholog K26757
Symbol: ipi1

Pathways:
  Virion - Bacteriophages T4 and T7 (map03259)

Functional classification:
  KEGG Orthology (KO) > Brite Hierarchies > Viral protein families > Viral proteins
  Viral proteins > dsDNA viruses (phages) > Escherichia phage

Cross-references:
  GO: 0032067

References:
  Broida J and Abelson J. Sequence organization and control of transcription in the bacteriophage T4 tRNA region. J Mol Biol 185:545-63 (1985) PMID:4057254
  Rifat D et al. Restriction endonuclease inhibitor IPI* of bacteriophage T4: a novel structure for a dedicated target. J Mol Biol 375:720-34 (2008) doi:10.1016/j.jmb.2007.10.064
